bacteriochlorophyll d biosynthesis

Organisms with evidence: Arabidopsis thaliana, Chlorobaculum tepidum, Synechocystis sp. PCC 6803, Chlorobaculum tepidum TLS, Rhodobacter capsulatus, Chlorobium phaeovibrioides DSM 265, Chlorobium phaeobacteroides BS1, Chlorobaculum limnaeum
Source: MetaCyc
The source copy stores no step order; order and directions below are inferred from shared metabolites.

Steps:
1. 3,8-divinyl chlorophyllide a + NADPH + H+ => chlorophyllide a + NADP+ (EC 1.3.1.75; RXN-5286)
   enzyme: 3,8-divinyl-chlorophyllide 8-vinyl reductase [Arabidopsis thaliana], encoded by DVR (At5g18660)
   enzyme: 3,8-divinyl chlorophyllide a 8-vinyl-reductase (NADPH) [Chlorobaculum tepidum], encoded by bciA (Q8KDI7); cofactors: Mg2+
2. 3,8-divinyl chlorophyllide a + 2 reduced ferredoxin [iron-sulfur] cluster + 2 H+ => chlorophyllide a + 2 oxidized ferredoxin [iron-sulfur] cluster (EC 1.3.7.13; RXN-17491)
   enzyme: divinyl chlorophyllide a 8-vinyl-reductase (ferredoxin) [Synechocystis sp. PCC 6803], encoded by bciB (P74473); cofactors: FAD, a [4Fe-4S] iron-sulfur cluster
   enzyme: 3,8-divinyl chlorophyllide a 8-vinyl-reductase (ferredoxin) [Chlorobium tepidum], encoded by bchZ (Q8KAN1) + bchY (Q8KBG1) + bchX (Q8KCJ6); cofactors: a [4Fe-4S] iron-sulfur cluster
   enzyme: 3,8-divinyl chlorophyllide a 8-vinyl-reductase (ferredoxin) [Rhodobacter capsulatus], encoded by bchX (RCAP_rcc00687) + bchY (RCAP_rcc00688) + bchZ (RCAP_rcc00689); cofactors: a [4Fe-4S] iron-sulfur cluster
3. chlorophyllide a + H2O => 8-ethyl-12-methyl-3-vinylbacteriochlorophyllide d + methanol + CO2 (EC 3.1.1.100; RXN-17429)
   enzyme: chlorophyllide a hydrolase [Chlorobium phaeovibrioides DSM 265], encoded by bciC (A4SEG2)
   enzyme: chlorophyllide a hydrolase [Chlorobium phaeobacteroides BS1], encoded by bciC (B3EJA0)
   enzyme: chlorophyllide a hydrolase [Chlorobium tepidum], encoded by bciC (Q8KDH3)
   follows step 1
4. S-adenosyl-L-methionine + 8-ethyl-12-methyl-3-vinylbacteriochlorophyllide d => S-adenosyl-L-homocysteine + 8,12-diethyl-3-vinylbacteriochlorophyllide d + H+ (EC 2.1.1.331; RXN-17430)
   enzyme: 8-ethyl-12-methyl-3-vinylbacteriochlorophyllide d C-12^1-methyltransferase [Chlorobium tepidum], encoded by bchR (CT1320); cofactors: a [4Fe-4S] iron-sulfur cluster
   enzyme: 8-ethyl-12-methyl-3-vinylbacteriochlorophyllide d C-12^1-methyltransferase [Chlorobium phaeovibrioides DSM 265], encoded by bchR (A4SF06)
   enzyme: 8-ethyl-12-methyl-3-vinylbacteriochlorophyllide d C-12^1-methyltransferase [Chlorobium phaeobacteroides BS1], encoded by bchR (B3EQ32)
5. S-adenosyl-L-methionine + 8,12-diethyl-3-vinylbacteriochlorophyllide d => S-adenosyl-L-homocysteine + 12-ethyl-8-propyl-3-vinylbacteriochlorophyllide d + H+ (EC 2.1.1.332; RXN-17431)
   enzyme: 8,12-diethyl-3-vinylbacteriochlorophyllide d C-8^2-methyltransferase [Chlorobium phaeobacteroides BS1], encoded by bchQ (B3EL09)
   enzyme: 8,12-diethyl-3-vinylbacteriochlorophyllide d C-8^2-methyltransferase [Chlorobium tepidum], encoded by bchQ (CT1777); cofactors: a [4Fe-4S] iron-sulfur cluster
   enzyme: 8,12-diethyl-3-vinylbacteriochlorophyllide d C-8^2-methyltransferase [Chlorobium phaeovibrioides DSM 265], encoded by bchQ (A4SD32)
6. S-adenosyl-L-methionine + 12-ethyl-8-propyl-3-vinylbacteriochlorophyllide d => S-adenosyl-L-homocysteine + 12-ethyl-8-isobutyl-3-vinylbacteriochlorophyllide d + H+ (EC 2.1.1.332; RXN-17432)
   enzyme: 12-ethyl-8-propyl-3-vinylbacteriochlorophyllide d C-8^2-methyltransferase [Chlorobium tepidum], encoded by bchQ (CT1777); cofactors: a [4Fe-4S] iron-sulfur cluster
   enzyme: 12-ethyl-8-propyl-3-vinylbacteriochlorophyllide d C-8^2-methyltransferase [Chlorobium phaeovibrioides DSM 265], encoded by bchQ (A4SD32)
   enzyme: 12-ethyl-8-propyl-3-vinylbacteriochlorophyllide d C-8^2-methyltransferase [Chlorobium phaeobacteroides BS1], encoded by bchQ (B3EL09)
7. 12-ethyl-8-isobutyl-3-vinylbacteriochlorophyllide d + H2O => 12-ethyl-8-isobutylbacteriochlorophyllide d (EC 4.2.1.169; RXN-17433)
   enzyme: 12-ethyl-8-isobutyl-3-vinyl-bacteriochlorophyllide d  31-hydratase [Chlorobaculum limnaeum], encoded by bchV (N0DLZ6)
   enzyme: 12-ethyl-8-isobutyl-3-vinylbacteriochlorophyllide d  31-hydratase [Chlorobium phaeovibrioides DSM 265], encoded by bchV (A4SD33)
   enzyme: 12-ethyl-8-isobutyl-3-vinyl-bacteriochlorophyllide d  31-hydratase [Chlorobium tepidum], encoded by bchV (CT1776)
8. 12-ethyl-8-isobutylbacteriochlorophyllide d + (2E,6E)-farnesyl diphosphate + H+ => 12-ethyl-8-isobutylbacteriochlorophyll d + diphosphate (EC 2.5.1.bl; RXN-17440)
   enzyme: 12-ethyl-8-isobutyl-bacteriochlorophyll d synthase [Chlorobium phaeovibrioides DSM 265], encoded by bchK (A4SCW7)
9. 12-ethyl-8-propyl-3-vinylbacteriochlorophyllide d + H2O => 12-ethyl-8-propylbacteriochlorophyllide d (EC 4.2.1.169; RXN-17434)
   enzyme: 12-ethyl-8-propyl-3-vinylbacteriochlorophyllide d  31-hydratase [Chlorobium phaeovibrioides DSM 265], encoded by bchV (A4SD33)
   enzyme: 12-ethyl-3-vinyl-8-propyl-bacteriochlorophyllide d 3^1-hydratase [Chlorobium tepidum], encoded by bchV (CT1776)
   enzyme: 12-ethyl-8-propyl-3-vinyl-bacteriochlorophyllide d  31-hydratase [Chlorobaculum limnaeum], encoded by bchV (N0DLZ6)
   follows step 5
10. 12-ethyl-8-propylbacteriochlorophyllide d + (2E,6E)-farnesyl diphosphate + H+ => 12-ethyl-8-propylbacteriochlorophyll d + diphosphate (EC 2.5.1.bl; RXN-17439)
   enzyme: 12-ethyl-8-propyl-bacteriochlorophyll d synthase [Chlorobium phaeovibrioides DSM 265], encoded by bchK (A4SCW7)
11. 8,12-diethyl-3-vinylbacteriochlorophyllide d + H2O => (31R)-8,12-diethylbacteriochlorophyllide d (EC 4.2.1.169; RXN-17435)
   enzyme: 8,12-diethyl-3-vinyl-bacteriochlorophyllide d  31-hydratase [Chlorobaculum limnaeum], encoded by bchV (N0DLZ6)
   enzyme: 8,12-diethyl-3-vinylbacteriochlorophyllide d  31-hydratase [Chlorobium phaeovibrioides DSM 265], encoded by bchV (A4SD33)
   enzyme: 8,12-diethyl-3-vinyl-bacteriochlorophyllide d 3^1-hydratase [Chlorobium tepidum], encoded by bchV (CT1776)
   follows step 4
12. (31R)-8,12-diethylbacteriochlorophyllide d + (2E,6E)-farnesyl diphosphate + H+ => (31R)-8,12-diethylbacteriochlorophyll d + diphosphate (EC 2.5.1.bl; RXN-17438)
   enzyme: (31R)-8,12-diethyl-bacteriochlorophyll d synthase [Chlorobium phaeovibrioides DSM 265], encoded by bchK (A4SCW7)
13. 8-ethyl-12-methyl-3-vinylbacteriochlorophyllide d + H2O => (31R)-8-ethyl-12-methylbacteriochlorophyllide d (EC 4.2.1.169; RXN-17436)
   enzyme: 8-ethyl-12-methyl-3-vinyl-bacteriochlorophyllide d  31-hydratase [Chlorobaculum limnaeum], encoded by bchV (N0DLZ6)
   enzyme: 8-ethyl-12-methyl-3-vinyl-bacteriochlorophyllide d 3^1-hydratase [Chlorobium tepidum], encoded by bchV (CT1776)
   enzyme: 8-ethyl-12-methyl-3-vinylbacteriochlorophyllide d  31-hydratase [Chlorobium phaeovibrioides DSM 265], encoded by bchV (A4SD33)
   follows step 3
14. (31R)-8-ethyl-12-methylbacteriochlorophyllide d + (2E,6E)-farnesyl diphosphate + H+ => (31R)-8-ethyl-12-methylbacteriochlorophyll d + diphosphate (EC 2.5.1.bl; RXN-17437)
   enzyme: (31R)-8-ethyl-12-methyl-bacteriochlorophyll d synthase [Chlorobium phaeovibrioides DSM 265], encoded by bchK (A4SCW7)

Genes (11): DVR, bciA, bciB, bchZ, bchY, bchX, bciC, bchR, bchQ, bchV, bchK

Identifier: PWY-7758
Pathway class: Chlorophyll Biosynthesis
Expected taxonomic range: Chlorobiaceae
Key reactions: chlorophyllide a hydrolase
